ifngr2 (ZFIN:ZDB-GENE-030131-5999)
GO-CAM causal activity model. Organism: Danio rerio.

Annotated activities:
- ifngr2 has cytokine receptor activity [sequence similarity: PMID 17371995]
Other statements:
- ifngr2 (located in membrane) [author statement without traceable support: PMID 17371995]